Pathway figure: Endoplasmic reticulum stress plays a negative role in viral hepatitis and metabolic processes
Paper: Advance in molecular mechanisms underlying diabetes related to viral hepatitis infection. Chuyan Wang, et al. Front Cell Infect Microbiol. 2025;15(NA). PMC12411505, F2
Candidate Homo sapiens genes, from OCR of the figure and alias matching: ATP8A2, SGCG, AKT1, PTK2B, AKT2, AKT3, NFKB1, STAT3

Caption: Endoplasmic reticulum stress plays a negative role in viral hepatitis and metabolic processes. Hepatitis viruses can cause the accumulation of unfolded proteins in the ER, leading to ER stress. Viral nucleocapsids enter autophagosomes, associate with HBsAg to form enveloped virions, block autophagosome-lysosome fusion, and are ultimately released extracellularly; the large amount of calcium ions entering the mitochondria from the stressed ER leads to the secretion of reactive oxygen species, which activates the STAT3 pathway and the secretion of NF-κB; the MAMs formed by mitochondria and ER are destroyed by this stress, and the channel proteins between them are missing, leading to the inhibition of the Akt/PKB signaling pathway and hepatic steatosis. These phenomena, together with STAT3, promote the occurrence of insulin resistance
